MNXR153177: reaction in the MetaNetX namespace

Reaction: Coenzyme F390 (adenosine) + diphosphate = ATP + Coenzyme ferredoxin 420-2 (oxidized)
Not balanced or not checked.
Compounds:
- Coenzyme F390 (adenosine) (MNXM1103503; biggM:f390a)
- diphosphate (MNXM11; chebi:33019), HO7P2, charge -3, SMILES [H]OP(=O)([O-])OP(=O)([O-])[O-]
- ATP (MNXM3; chebi:30616), C10H12N5O13P3, charge -4, SMILES NC1=NC=NC2=C1N=CN2[C@@H]1O[C@H](COP(=O)([O-])OP(=O)([O-])OP(=O)([O-])[O-])[C@@H](O)[C@H]1O
- Coenzyme ferredoxin 420-2 (oxidized) (MNXM735034; biggM:f420_2)
EC numbers: 2.7.7.M12

The same reaction in each source database:
- BiGG CF3Sa: Diphosphate + Coenzyme F390 (adenosine) = ATP C10H12N5O13P3 + Coenzyme ferredoxin 420-2 (oxidized)
